Organism: Homo sapiens
Source: CellChatDB v2

Ligand -> receptor pairs (+ joins subunits):
- IAPP -> CALCR+RAMP1 (secreted signaling; PMID 28149534)
- IAPP -> CALCR+RAMP2 (secreted signaling; PMID 28149534)
- IAPP -> CALCR+RAMP3 (secreted signaling; PMID 28149534)

Ligand-side genes: IAPP (Islet amyloid polypeptide)
Receptor genes: CALCR (Calcitonin receptor); RAMP1 (Receptor activity-modifying protein 1); RAMP2 (Receptor activity-modifying protein 2); RAMP3 (Receptor activity-modifying protein 3)

Signalling family: IAPP signalling